Target: CPED1
Organism: Homo sapiens
Identifier: A4D0V7
Protein name: Cadherin-like and PC-esterase domain-containing protein 1

Regulation collected from pathway and interaction resources:
1. AR (Androgen receptor) regulates transcription of CPED1 [HTRIdb; PMID 20610535]
2. FOXP3 (Forkhead box protein P3) regulates transcription of CPED1 [HTRIdb; PMID 20554955]

Intercellular roles and location: intracellular, transmembrane